Pathway figure: Crosstalk of the NF‐KB pathway involved in glioma angiogenesis with other signalling processes
Paper: Activation of nuclear factor‐κB in the angiogenesis of glioma: Insights into the associated molecular mechanisms and targeted therapies. Jiajie Tu, et al. Cell Prolif. 2021 Feb;54(2):e12929. PMC7848966, F4
Possible Homo sapiens genes, matched automatically to the figure's text: TNF, TRAF2, XIAP, TNFSF15, EBP
Possible Mus musculus genes, matched automatically to the figure's text: Tnf, Traf2, Xiap, Bc1, Tnfsf15, Hif1a, Ebp

Caption: Crosstalk of the NF‐κB pathway involved in glioma angiogenesis with other signalling processes. (A) Target genes of NF‐κB associated with glioma angiogenesis include cytokines such as IL‐6, IL8, VEGF, GROα and SCF; antiapoptotic genes such as Bcl‐2, Bcl‐XL and XIAP; and other genes such as MMP, gal‐3 and TNFSF15. (B) MiR‐124‐3p and miR‐129‐5p block the NF‐κB activation pathways. (C) Numerus transcription factors such as AP‐1, HIF‐1α, p53, snail and C/EBP affect the NF‐κB activation pathways or directly activate the target genes of NF‐κB. (D) Caspase‐3 and caspase‐8 enhance the transcriptional activity of NF‐κB. (E) Positive feedback target genes of NF‐κB such as VEGF, TNF‐α and XIAP further activate the NF‐κB pathway. A significant negative feedback molecule is IκBα. GRO: growth‐regulated oncogene; SCF: stem cell factor; IL: interleukin; TNF: tumour necrosis factor; NF‐κB: nuclear factor‐κB; VEGF: vascular endothelial growth factor; XIAP: X‐chromosome‐linked inhibitor of apoptosis protein; HIF: hypoxia‐inducible factor, MMP: matrix metalloproteinase; TNFSF: tumour necrosis factor super family; Gal‐3: galectin‐3; AP: activator protein; EBP: enhancer‐binding protein
